Relations of Homo sapiens LINC02599 in Comparative Toxicogenomics Database, through Pathway Commons

LINC02599 is affected by S-(1,2-dichlorovinyl)-L-cysteine [PMID 35811015]; lipopolysaccharide [PMID 35811015].